glucosyl-(heptosyl)3-Kdo2-lipid A-bisphosphate (cpd26541) in ModelSEED biochemistry

formula C137H240N2O68P4, charge -10, mass 3136.0; SMILES CCCCCCCCCCCCCC(=O)O[C@H](CCCCCCCCCCC)CC(=O)O[C@@H]1[C@@H](NC(=O)C[C@@H](CCCCCCCCCCC)OC(=O)CCCCCCCCCCC)[C@H](OC[C@H]2O[C@H](OP(=O)([O-])[O-])[C@H](NC(=O)C[C@H](O)CCCCCCCCCCC)[C@@H](OC(=O)C[C@H](O)CCCCCCCCCCC)[C@@H]2O)O[C@H](CO[C@]2(C(=O)[O-])C[C@@H](O[C@]3(C(=O)[O-])C[C@@H](O)[C@@H](O)[C@@H]([C@H](O)CO)O3)[C@@H](O[C@H]3O[C@H]([C@@H](O)CO)[C@@H](OP(=O)([O-])[O-])[C@H](O[C@@H]4O[C@H]([C@H](O)CO[C@H]5O[C@H]([C@@H](O)CO)[C@@H](O)[C@H](O)[C@@H]5O)[C@@H](OP(=O)([O-])[O-])[C@H](O[C@H]5O[C@H](CO)[C@@H](O)[C@H](O)[C@H]5O)[C@@H]4O)[C@@H]3O)[C@@H]([C@H](O)CO)O2)[C@H]1OP(=O)([O-])[O-]; InChIKey PGWHDOSYAOIVFB-QGXZZZLVSA-D

Synonyms: glucosyl-(heptosyl)3-Kdo2-lipid A-bisphosphate (E. coli)

MetaCyc CPD0-935

Formed in:
- ATP + glucosyl-(heptosyl)3-Kdo2-lipid A-phosphate <=> ADP + H+ + glucosyl-(heptosyl)3-Kdo2-lipid A-bisphosphate (rxn26110, EC 2.7.1.-)
Consumed in:
- UDP-galactose + glucosyl-(heptosyl)3-Kdo2-lipid A-bisphosphate <=> UDP + H+ + galactosyl-glucosyl-(heptosyl)3-Kdo2-lipid A-bisphosphate (rxn26112, EC 2.4.1.44)
- glucosyl-(heptosyl)3-Kdo2-lipid A-bisphosphate + UDP-D-galactopyranose <=> UDP + H+ + galactosyl-glucosyl-(heptosyl)3-Kdo2-lipid A-bisphosphate (rxn41869, EC 2.4.1.44)